Organism: Escherichia coli (strain SMS-3-5 / SECEC)

Sub-pathway: D-xylulose 5-phosphate from L-ascorbate
Step 1 of 4: Probable L-ascorbate-6-phosphate lactonase UlaG, gene ulaG (EcSMS35_4663), UniProt B1LQL2, EC 3.1.1.-
  L-ascorbate 6-phosphate + H2O = 3-dehydro-L-gulonate 6-phosphate [RHEA:28803]
  Cofactors: a divalent metal cation
  Location: Cytoplasm
  Evidence for the pathway: by sequence model
Step 2 of 4: 3-keto-L-gulonate-6-phosphate decarboxylase UlaD, gene ulaD (EcSMS35_4667), UniProt B1LQL6, EC 4.1.1.85
  3-dehydro-L-gulonate 6-phosphate + H(+) = L-xylulose 5-phosphate + CO2 [RHEA:14353]
  Cofactors: Mg(2+)
  Evidence for the pathway: by sequence model
Step 3 of 4: L-ribulose-5-phosphate 3-epimerase UlaE, gene ulaE (EcSMS35_4668), UniProt B1LQL7, EC 5.1.3.22
  L-ribulose 5-phosphate = L-xylulose 5-phosphate [RHEA:18497]
  Function: Catalyzes the isomerization of L-xylulose-5-phosphate to L-ribulose-5-phosphate. Is involved in the anaerobic L-ascorbate utilization.
  Evidence for the pathway: by sequence model
Step 4 of 4: L-ribulose-5-phosphate 4-epimerase UlaF, gene ulaF (EcSMS35_4669), UniProt B1LQL8, EC 5.1.3.4
  L-ribulose 5-phosphate = D-xylulose 5-phosphate [RHEA:22368]
  Cofactors: Zn(2+)
  Evidence for the pathway: by sequence model

Pathway: L-ascorbate degradation (cofactor degradation) in Escherichia coli (strain SMS-3-5 / SECEC).
